# FruR regulon

Organism: Lactococcus lactis subsp. lactis Il1403
Source: RegPrecise 3
Regulator type: Transcription factor
Regulation mode: repressor
Size: 3 genes in 1 operons
Method: comparative genomics reconstruction; positions are relative to the first gene's start codon

Regulated operons:
- fruR-fruB-fruA. Sites: TGGAAGAAAATGATAGTTAA at -82 (score 5.2); TGATAGTTAATGATTGATTT at -72 (score 5.8); TGATTGATTTTGAAAGATAA at -62 (score 5.5). Genes: fruR (L0031): Fructose utilization transcriptional regulator FruR, DeoR family; fruB (L0032): 1-phosphofructokinase (EC 2.7.1.56); fruA (L185031): Fructose-specific PTS, EIIABC component (EC 2.7.1.69).

Biological process: Fructose utilization
Effector: Fructose-6-phosphate
Regulator family: DeoR
Regulator locus tag: L0031
Regulog: FruR - Streptococcaceae
